Positive Regulation of CDH1 Gene Transcription

Organism: Homo sapiens
Source: Reactome R-HSA-9764790

Numerous transcription factors have been identified as direct positive regulators of transcription of CDH1 gene (also known as E-cadherin, epithelial cadherin, Cadherin-1, CADH1, or uvomorulin). Only those transcription factors reported to directly stimulate CDH1 gene transcription in at least two studies have been annotated in this pathway. These include ARID1A (Yan et al. 2014; Baldi et al. 2022), FOXA2 (Zhang et al. 2015; Bow et al. 2020; Liu et al. 2021), FOXJ2 (Martin de Lara et al. 2008; Zhang et al. 2018), KLF4 (Yori et al. 2010; Bjerke et al. 2011; Koopmansch et al. 2013; Lee et al. 2014; Lin et al. 2018), KLF9 (Zhong et al. 2018; Bai et al. 2021), RB1 (Batsche et al. 1998; Decary et al. 2002; Arima et al. 2008), SP1 (Mauro et al. 2007; Jin and Datta 2014; Zhang et al. 2022), and TFAP2A (Faraldo et al. 1997; Batsche et al. 1998; Decary et al. 2002; Schwartz et al. 2007; Arima et al. 2008).
Transcription factors implicated in direct upregulation of CDH1 gene transcription by a single study are not shown in the pathway diagram. These include CREB1 (Mauro et al. 2007), GATA3 (Yan et al. 2010), GRHL2 (Werth et al. 2010), GRHL3 (Alotaibi et al. 2015), MITF (Mansky et al. 2002), MSX2 (Lin et al. 2018), NACC1 (Faiola et al. 2017), PDX1 (Marty Santos et al. 2016), RUNX2 (Li et al. 2018), and TFAP2C (Wang et al. 2020).
References, PMID: 33718155, 21746878, 25138274, 25779673, 18726704, 18593909, 17224907, 17409452, 12391156, 30097516, 20356845, 36420658, 26657766, 30542730, 9328434, 25483064, 28781078, 30206221, 34354866, 9632747, 34727382, 32587258, 24293408, 25652130, 20189993, 23376074, 29416798, 31957176, 11818451

Parent pathway: Regulation of CDH1 Gene Transcription

Steps in order:

Step 1: RB1 and TFAP2A bind CDH1 gene promoter
Equation: TFAP2A homodimer + CDH1 gene + RB1 -> RB1:TFAP2A homodimer:CDH1 gene
Compartment: nucleoplasm
The retinoblastoma tumor suppressor protein RB1 and the transcription factor TFAP2A were shown to bind the promoter of the E-cadherin (CDH1) gene together in several different studies. Re-expression of the transcription factor TFAP2A in TFAP2A-negative human colon cancer cell line SW480 results in upregulation of E-cadherin (CDH1) levels, which requires direct binding of TFAP2A to the CDH1 gene promoter (Schwartz et al. 2007). Depletion of RB1 tumor suppressor in human RB1-positive breast cancer cell line MCF7 disrupts cell-cell adhesion and induces epithelial-to-mesenchymal transition (EMT) (Arima et al. 2008). In MCF7 cells, RB1 binds to the CDH1 gene promoter in association with TFAP2A (Decary et al. 2002; Arima et al. 2008). RB1 and TFAP2A co-immunoprecipitate with the promoter of the CDH1 gene in Madin-Darby canine kidney cell line (MDCK) and immortalized human keratinocytes (HaCat cell line) (Batsche et al. 1998). The in vitro interaction between TFAP2A and RB1 requires the N-terminal domain of TFAP2A and the oncoprotein and C-terminal domain of RB1. The SV40 large T-antigen can co-immunoprecipitate TFAP2A only in the presence of RB1, which directly binds to the large T-antigen (Batsche et al. 1998). TFAP2A directly binds to the mouse Cdh1 gene promoter in mouse epidermal keratinocytes (Faraldo et al. 1997).
Where:
  TFAP2A homodimer = complex of 2 TFAP2A
  RB1:TFAP2A homodimer:CDH1 gene = complex of TFAP2A homodimer, CDH1 gene, RB1
References, PMID: 17224907, 12391156, 9328434, 9632747, 18593909
Next: step 2

Step 2: RB1 and TFAP2A stimulate CDH1 gene transcription
Equation: CDH1 gene [nucleoplasm] -> CDH1 mRNA [cytosol]
Activators (+): RB1:TFAP2A homodimer:CDH1 gene [nucleoplasm] (active unit: RB1, TFAP2A homodimer)
Direct upregulation of the CDH1 gene transcription by the retinoblastoma tumor suppressor protein RB1 and the transcription factor TFAP2A was demonstrated in several studies, some of which also showed that RB1 and TFAP2A form a complex at the CDH1 gene promoter. Re-expression of the transcription factor TFAP2A in TFAP2A-negative human colon cancer cell line SW480 results in upregulation of E-cadherin (CDH1) levels, which requires direct binding of TFAP2A to the CDH1 gene promoter (Schwartz et al. 2007). Depletion of RB1 tumor suppressor in human RB1-positive breast cancer cell line MCF7 disrupts cell-cell adhesion and induces epithelial-to-mesenchymal transition (EMT) (Arima et al. 2008). In MCF7 cells, RB1 binds to the CDH1 gene promoter in association with TFAP2A and activates CDH1 gene transcription (Decary et al. 2002; Arima et al. 2008). RB1 and TFAP2A co-immunoprecipitate with the promoter of the CDH1 gene in Madin-Darby canine kidney cell line (MDCK) and immortalized human keratinocytes (HaCat cell line) to activate CDH1 gene transcription (Batsche et al. 1998). TFAP2A directly binds to the mouse Cdh1 gene promoter and upregulates Cdh1 gene transcription in mouse epidermal keratinocytes (Faraldo et al. 1997). TFAP2A-mediated upregulation of the CDH1 gene transcription occurs downstream of the MYC oncogene (Batsche and Cremisi 1999). Proper regulation of CDH1 gene expression by TFAP2A is important for differentiation of mouse lens fiber cells and eye development (West-Mays et al. 2002).
References, PMID: 17224907, 10523846, 12391156, 9328434, 9632747, 11969252, 18593909
Leads on, in another pathway, to: miR-9 inhibits CDH1 mRNA translation (in Regulation of CDH1 mRNA translation by microRNAs); miR-10b inhibits CDH1 mRNA translation (in Regulation of CDH1 mRNA translation by microRNAs); miR-9 binds CDH1 mRNA (in Regulation of CDH1 mRNA translation by microRNAs); miR-10b binds CDH1 mRNA (in Regulation of CDH1 mRNA translation by microRNAs)

Step 3: SP1 binds CDH1 gene promoter
Equation: CDH1 gene + SP1 -> SP1:CDH1 gene
Compartment: nucleoplasm
The promoter region of CDH1 gene possesses several putative SP1-binding sites and endogenous SP1 was shown to bind CDH1 gene promoter by chromatin immunoprecipitation (chIP) (Mauro et al. 2007; Jin and Datta 2014; Zhang et al. 2022). A recombinant human SP1 was also shown to bind to the CDH1 gene promoter by EMSA (Mauro et al. 2007). Estrogen may promote SP1 association with the CDH1 gene promoter (Mauro et al. 2007). Binding of SP1 to the CDH1 gene promoter may be negatively regulated by STRAP (Jin and Datta 2014).
Where:
  SP1:CDH1 gene = complex of CDH1 gene, SP1
References, PMID: 17409452, 25483064, 34727382
Next: step 4

Step 4: SP1 stimulates CDH1 gene transcription
Equation: CDH1 gene [nucleoplasm] -> CDH1 mRNA [cytosol]
Activators (+): SP1:CDH1 gene [nucleoplasm] (active unit: SP1)
Inhibited by: STRAP [cytosol] (active unit: STRAP)
CDH1 gene transcription is directly stimulated by the transcription factor SP1 (Mauro et al. 2007; Jin and Datta 2014; Zhang et al. 2022). STRAP negatively regulates CDH1 gene transcription (Kashikar et al. 2010), possibly by interfering with SP1 binding to the CDH1 gene promoter or by recruiting a transcriptional repressor, histone deacetylase HDAC1, to CDH1 promoter-bound SP1 (Jin and Datta 2014). Leptin, a cytokine mainly produced by adipocytes and implicated in mammary carcinogenesis, may stimulate SP1-mediated upregulation of CDH1 gene transcription (Mauro et al. 2007).
References, PMID: 17409452, 25483064, 19781628, 24735796, 34727382
Leads on, in another pathway, to: miR-9 inhibits CDH1 mRNA translation (in Regulation of CDH1 mRNA translation by microRNAs); miR-10b inhibits CDH1 mRNA translation (in Regulation of CDH1 mRNA translation by microRNAs); miR-9 binds CDH1 mRNA (in Regulation of CDH1 mRNA translation by microRNAs); miR-10b binds CDH1 mRNA (in Regulation of CDH1 mRNA translation by microRNAs)

Step 5: ARID1A binds CDH1 gene promoter
Equation: CDH1 gene + ARID1A -> ARID1A:CDH1 gene
Compartment: nucleoplasm
ARID1A, a component of the SWI/SNF complex, binds to the CDH1 gene promoter (Yan et al. 2014, Baldi et al. 2022), likely recruiting the SWI/SNF chromatin remodeling complex to the CDH1 gene promoter.
Where:
  ARID1A:CDH1 gene = complex of CDH1 gene, ARID1A
References, PMID: 36420658, 24293408
Next: step 6

Step 6: ARID1A and SWI/SNF complex stimulate CDH1 gene transcription
Equation: CDH1 gene [nucleoplasm] -> CDH1 mRNA [cytosol]
Activators (+): ARID1A:CDH1 gene [nucleoplasm] (active unit: ARID1A)
ARID1 directly upregulates CDH1 gene transcription (Yan et al. 2014, Baldi et al. 2022).
References, PMID: 36420658, 24293408
Leads on, in another pathway, to: miR-9 inhibits CDH1 mRNA translation (in Regulation of CDH1 mRNA translation by microRNAs); miR-10b inhibits CDH1 mRNA translation (in Regulation of CDH1 mRNA translation by microRNAs); miR-9 binds CDH1 mRNA (in Regulation of CDH1 mRNA translation by microRNAs); miR-10b binds CDH1 mRNA (in Regulation of CDH1 mRNA translation by microRNAs)

Step 7: FOXA2 binds CDH1 gene promoter
Equation: CDH1 gene + FOXA2 -> FOXA2:CDH1 gene
Compartment: nucleoplasm
FOXA2 binds to the CDH1 gene promoter by chromatin immunoprecipitation (ChIP) (Zhang et al. 2015, Bow et al. 2020). FOXA2 may recruit its interaction partner FOXP2 to the CDH1 gene promoter (Liu et al. 2021).
Where:
  FOXA2:CDH1 gene = complex of CDH1 gene, FOXA2
References, PMID: 33718155, 31957176, 25779673
Next: step 8

Step 8: FOXA2 stimulates CDH1 gene transcription
Equation: CDH1 gene [nucleoplasm] -> CDH1 mRNA [cytosol]
Activators (+): FOXA2:CDH1 gene [nucleoplasm] (active unit: FOXA2) | FOXP2 [nucleoplasm]
FOXA2 directly stimulates transcription of the CDH1 gene (Zhang et al. 2015, Bow et al. 2020). In cancer, FOXA2-mediated stimulation of CDH1 gene expression is suggested to inhibit epithelial-to-mesenchymal transition (EMT) and invasiveness (Zhang et al. 2015, Bow et al. 2020). FOXA2 may stimulate the CDH1 gene expression together with its interaction partner FOXP2 (Liu et al. 2021), whose protein expression level has been reported to correlate with CDH1 protein levels by immunohistochemistry (Yan et al. 2015).
References, PMID: 33718155, 31957176, 25779673, 26142732
Leads on, in another pathway, to: miR-9 inhibits CDH1 mRNA translation (in Regulation of CDH1 mRNA translation by microRNAs); miR-10b inhibits CDH1 mRNA translation (in Regulation of CDH1 mRNA translation by microRNAs); miR-9 binds CDH1 mRNA (in Regulation of CDH1 mRNA translation by microRNAs); miR-10b binds CDH1 mRNA (in Regulation of CDH1 mRNA translation by microRNAs)

Step 9: FOXJ2 binds CDH1 gene promoter
Equation: CDH1 gene + FOXJ2 -> FOXJ2:CDH1 gene
Compartment: nucleoplasm
The transcription factor FOXJ2 binds to evolutionarily conserved elements in the promoter region of the CDH1 gene in both human (Zhang et al. 2018) and mouse (Martin-de-Lara et al. 2008) cells.
Where:
  FOXJ2:CDH1 gene = complex of CDH1 gene, FOXJ2
References, PMID: 30206221, 18726704
Next: step 10

Step 10: FOXJ2 stimulates CDH1 gene transcription
Equation: CDH1 gene [nucleoplasm] -> CDH1 mRNA [cytosol]
Activators (+): FOXJ2:CDH1 gene [nucleoplasm] (active unit: FOXJ2)
The transcription factor FOXJ2 directly activates transcription of the CDH1 gene in both human (Zhang et al. 2018) and mouse (Martin-de-Lara et al. 2008) cells. Human FOXJ2-mediated upregulation of CDH1 occurs downstream of ARHGAP9 and suppresses migration and invasion of hepatocellular carcinoma cells (Zhang et al. 2018). Mouse Foxj2-mediated upregulation of Cdh1 plays important steps in embryonic development (Martin-de-Lara et al. 2008).
References, PMID: 30206221, 18726704
Leads on, in another pathway, to: miR-9 inhibits CDH1 mRNA translation (in Regulation of CDH1 mRNA translation by microRNAs); miR-10b inhibits CDH1 mRNA translation (in Regulation of CDH1 mRNA translation by microRNAs); miR-9 binds CDH1 mRNA (in Regulation of CDH1 mRNA translation by microRNAs); miR-10b binds CDH1 mRNA (in Regulation of CDH1 mRNA translation by microRNAs)

Step 11: KLF9 binds CDH1 gene promoter
Equation: CDH1 gene + KLF9 -> KLF9:CDH1 gene
Compartment: nucleoplasm
The transcription factor Kruppel-like factor 9 (KLF9), a positive regulator of CDH1 gene expression (Zhong et al. 2018; Bai et al. 2021), directly binds to the CDH1 gene promoter by chromatin immunoprecipitation (ChIP) and luciferase reporter assays (Bai et al. 2021).
Where:
  KLF9:CDH1 gene = complex of CDH1 gene, KLF9
References, PMID: 30542730, 34354866
Next: step 12

Step 12: KLF9 stimulates CDH1 gene transcription
Equation: CDH1 gene [nucleoplasm] -> CDH1 mRNA [cytosol]
Activators (+): KLF9:CDH1 gene [nucleoplasm] (active unit: KLF9)
The transcription factor Kruppel-like factor 9 (KLF9) positively regulates CDH1 gene transcription (Zhong et al. 2018; Bai et al. 2021), acting as a direct transcriptional activator of the CDH1 gene (Bai et al. 2021). In both pancreatic (Zhong et al. 2018) and breast (Bai et al. 2021) cancer, decreased KLF9 levels are associated with reduced CDH1 expression and increased tumor invasiveness.
References, PMID: 30542730, 34354866
Leads on, in another pathway, to: miR-9 inhibits CDH1 mRNA translation (in Regulation of CDH1 mRNA translation by microRNAs); miR-10b inhibits CDH1 mRNA translation (in Regulation of CDH1 mRNA translation by microRNAs); miR-9 binds CDH1 mRNA (in Regulation of CDH1 mRNA translation by microRNAs); miR-10b binds CDH1 mRNA (in Regulation of CDH1 mRNA translation by microRNAs)

Step 13: KLF4 binds CDH1 gene promoter
Equation: CDH1 gene + KLF4 -> KLF4:CDH1 gene
Compartment: nucleoplasm
Inhibited by: ZEB2:CDH1 gene (active unit: ZEB2)
The transcription factor Kruppel-like factor 4 (KLF4) directly binds to the GC-rich/E-box region in the CDH1 gene promoter to activate CDH1 gene transcription (Yori et al. 2010, Koopmansch et al. 2013). The KLF4 binding site in the CDH1 gene promoter partially overlaps with the ZEB2 binding site. Binding of ZEB2, a transcriptional repressor of the CDH1 gene, interferes with KLF4 binding (Koopmansch et al. 2013). Transcription factors PBX1 and MEIS2 may form a complex with KLF4 and facilitate KLF4 binding to the CDH1 gene promoter (Bjerke et al. 2011). Direct binding of KLF4 to the CDH1 gene promoter is evolutionarily conserved in mouse, where KLF4-mediated upregulation of CDH1 occurs downstream of the nuclear factor I-C (NFIC) during dentogenesis (Lee et al. 2014). KLF4 may bind to the CDH1 gene promoter cooperatively with the homeobox transcription factor MSX2 (Lin et al. 2018). Depending on the cellular context, KLF4 binding to the CDH1 gene promoter may have a repressive effect on the CDH1 gene transcription (Lai et al. 2012).
Where:
  KLF4:CDH1 gene = complex of CDH1 gene, KLF4
  ZEB2:CDH1 gene = complex of CDH1 gene, ZEB2
References, PMID: 22854048, 23376074, 20356845, 25138274, 21746878
Next: step 14

Step 14: KLF4 stimulates CDH1 gene transcription
Equation: CDH1 gene [nucleoplasm] -> CDH1 mRNA [cytosol]
Activators (+): KLF4:CDH1 gene [nucleoplasm] (active unit: KLF4)
The transcription factor Kruppel-like factor 4 (KLF4) directly actives transcription of the CDH1 by binding to the GC-rich/E-box region of the CDH1 gene promoter (Yori et al. 2010; Koopmansch et al. 2013). KLF4 is an important regulator of proliferation and differentiation of epithelial cells during development and tumorigenesis, thought to play a tumor suppressor role. KLF4-mediated upregulation of CDH1 levels suppresses migration and invasiveness of tumor cells of epithelial origin (Yori et al. 2010). KLF4-mediated activation of the CDH1 gene transcription may be facilitated by the formation of a complex between KLF4 and transcription factors PBX1 and MEIS2 at the CDH1 gene promoter (Bjerke et al. 2011) or by a cooperative action of KLF4 and the homeobox protein MSX2 at the CDH1 gene promoter (Lin et al. 2018). Direct upregulation of CDH1 by KLF4 is evolutionarily conserved in mouse, where it occurs downstream of the nuclear factor I-C (NFIC) during dentogenesis (Lee et al. 2014). Depending on the cellular context, KLF4 binding to the CDH1 gene promoter may have a repressive effect on the CDH1 gene transcription (Lai et al. 2012).
References, PMID: 22854048, 30097516, 23376074, 20356845, 25138274, 21746878
Leads on, in another pathway, to: miR-9 inhibits CDH1 mRNA translation (in Regulation of CDH1 mRNA translation by microRNAs); miR-10b inhibits CDH1 mRNA translation (in Regulation of CDH1 mRNA translation by microRNAs); miR-9 binds CDH1 mRNA (in Regulation of CDH1 mRNA translation by microRNAs); miR-10b binds CDH1 mRNA (in Regulation of CDH1 mRNA translation by microRNAs)

Participating genes (12): ARID1A, CDH1, FOXA2, FOXJ2, FOXP2, KLF4, KLF9, RB1, SP1, STRAP, TFAP2A, ZEB2